Reaction: (9Z,12E)-octadecadienoic acid + NADPH = NADP(+) + cis-9-octadecenal + H2O
Not balanced or not checked.
Compounds:
- (9Z,12E)-octadecadienoic acid (MNXM173941; chebi:86141), C18H32O2, charge 0, SMILES CCCCC/C=C/C/C=C\CCCCCCCC(=O)O
- NADPH (MNXM738702; chebi:57783), C21H26N7O17P3, charge -4, SMILES NC(=O)C1=CN([C@@H]2O[C@H](COP(=O)([O-])OP(=O)([O-])OC[C@H]3O[C@@H](N4C=NC5=C4N=CN=C5N)[C@H](OP(=O)([O-])[O-])[C@@H]3O)[C@@H](O)[C@H]2O)C=CC1
- NADP(+) (MNXM5; chebi:58349), C21H25N7O17P3, charge -3, SMILES NC(=O)C1=CC=C[N+]([C@@H]2O[C@H](COP(=O)([O-])OP(=O)([O-])OC[C@H]3O[C@@H](N4C=NC5=C4N=CN=C5N)[C@H](OP(=O)([O-])[O-])[C@@H]3O)[C@@H](O)[C@H]2O)=C1
- cis-9-octadecenal (MNXM737572; metacycM:CPD-12667), C18H34O, charge 0, SMILES CCCCCCCC/C=C\CCCCCCCC=O
- H2O (WATER; mnx:WATER), H2O, charge 0, SMILES [H]O[H]

The same reaction in each source database:
- ModelSEED: H2O + NADP + 9-octadecenal = NADPH + 4 H+ + 18:2delta9cis,12trans

Names: aldehyde dehydrogenase [NAD(P)+]; ALDEHYDE-DEHYDROGENASE-NADORNOP+-RXN.c.metaexp.CPD-12667_CPD-8203_NADP_NADPH; ALDH; aldehyde:NAD(P)+ oxidoreductase; aldehyde dehydrogenase [NAD(P)(+)]
EC numbers: 1.2.1.5 (aldehyde dehydrogenase [NAD(P)(+)])
Source identifiers: ModelSEED rxn36456
MetaNetX MNXR181773
